Caption: Modelling of the listerial metabolism during intracellular replication. The main anabolic and catabolic pathways of L. monocytogenes are shown. Transporters for cations (green), anions (pink), carbohydrates and organic acids (orange), and amino acids and peptides (blue) are depicted in the membrane. Numbers in red indicate key affected enzymes, areas shaded in light red key pathways for intracellular survival according to this study. Transporters are generally referred to TransportDB [] and the Transport Classification Database tcdb [], their known specificities were discussed []. Note the incomplete TCA pathway and a short-cut in the urea cycle [,]. Abbreviations: AICAR, 5-amino-1-(5-phospho-D-ribosyl)-imidazole-4-carboxamide; E4P, erythrose-4-phosphate; DHF, dihydrofolate; G-1-P, glucose-1-phosphate; DahP, 3-deoxy-D-arabino-heptulosonate-7-phosphate; F-6-P, fructose-6-phosphate; G-6-P, glucose-6-phosphate; GAP, glyceraldehyde-3-phosphate; OAA, oxaloacetate; aKB, 2-oxoglutarate; 6PGluco, 6-phosphogluconate; PRPP, 5-phosphoribosyl 1-pyrophosphate; R5P, ribose-5-phosphate; Ru5P, ribulose-5-phosphate; S7P, sedaheptulose-7-phosphate; TCA, tricarboxylic acid; TCOylcine, 3α,7α,12α-trihydroxy-5β-cholan-24-oylglycine; X5P, xylulose-5-phosphate; L-Asp4Semialdehyde, L-Aspartate 4-semialdehyde; GSH, glutathione.
Paper: Deciphering the intracellular metabolism of Listeria monocytogenes by mutant screening and modelling. Kristina Schauer, et al. BMC Genomics. 2010;11:573-573. PMC3091722, F3
Pathway figure: Modelling of the listerial metabolism during intracellular replication
